N(4)-{beta-D-GlcNAc-(1->2)-alpha-D-Man-(1->3)-[beta-D-GlcNAc-(1->2)-alpha-D-Man-(1->6)]-beta-D-Man-(1->4)-beta-D-GlcNAc-(1->4)-beta-D-GlcNAc}-L-asparaginyl-[protein] + UDP-alpha-D-galactose = an N(4)-{beta-D-GlcNAc-(1->2)-alpha-D-Man-(1->3)-[beta-D-Gal-(1->4)-beta-D-GlcNAc-(1->2)-alpha-D-Man-(1->6)]-beta-D-Man-(1->4)-beta-D-GlcNAc-(1->4)-beta-D-GlcNAc}-L-asparaginyl-[protein] + UDP + H(+)
Rhea reaction RHEA:83979

Left side:
- N(4)-{beta-D-GlcNAc-(1->2)-alpha-D-Man-(1->3)-[beta-D-GlcNAc-(1->2)-alpha-D-Man-(1->6)]-beta-D-Man-(1->4)-beta-D-GlcNAc-(1->4)-beta-D-GlcNAc}-L-asparaginyl-[protein]: GENERIC:13526; reactive part N(4)-{beta-D-GlcNAc-(1->2)-alpha-D-Man-(1->3)-[beta-D-GlcNAc-(1->2)-alpha-D-Man-(1->6)]-beta-D-Man-(1->4)-beta-D-GlcNAc-(1->4)-beta-D-GlcNAc}-L-Asn residue (CHEBI:60651)
- UDP-alpha-D-galactose [UDP-α-D-galactose(2−)]: CHEBI:66914; formula C15H22N2O17P2, charge -2; SMILES O=c1ccn([C@@H]2O[C@H](COP(=O)([O-])OP(=O)([O-])O[C@H]3O[C@H](CO)[C@H](O)[C@H](O)[C@H]3O)[C@@H](O)[C@H]2O)c(=O)[nH]1
Right side:
- an N(4)-{beta-D-GlcNAc-(1->2)-alpha-D-Man-(1->3)-[beta-D-Gal-(1->4)-beta-D-GlcNAc-(1->2)-alpha-D-Man-(1->6)]-beta-D-Man-(1->4)-beta-D-GlcNAc-(1->4)-beta-D-GlcNAc}-L-asparaginyl-[protein]: GENERIC:17737; reactive part an N(4)-{beta-D-GlcNAc-(1->2)-alpha-D-Man-(1->3)-[beta-D-Gal-(1->4)-beta-D-GlcNAc-(1->2)-alpha-D-Man-(1->6)]-beta-D-Man-(1->4)-beta-D-GlcNAc-(1->4)-beta-D-GlcNAc}-L-Asn residue (CHEBI:187878)
- UDP [UDP(3−)]: CHEBI:58223; formula C9H11N2O12P2, charge -3; SMILES O=c1ccn([C@@H]2O[C@H](COP(=O)([O-])OP(=O)([O-])[O-])[C@@H](O)[C@H]2O)c(=O)[nH]1
- H(+) [hydron]: CHEBI:15378; formula H, charge 1; SMILES [H+]
Reaction SMILES (left to right): *N[C@@H](CC(=O)N[C@@H]1O[C@H](CO)[C@@H](O[C@@H]2O[C@H](CO)[C@@H](O[C@@H]3O[C@H](CO[C@H]4O[C@H](CO)[C@@H](O)[C@H](O)[C@@H]4O[C@@H]4O[C@H](CO)[C@@H](O)[C@H](O)[C@H]4NC(C)=O)[C@@H](O)[C@H](O[C@H]4O[C@H](CO)[C@@H](O)[C@H](O)[C@@H]4O[C@@H]4O[C@H](CO)[C@@H](O)[C@H](O)[C@H]4NC(C)=O)[C@@H]3O)[C@H](O)[C@H]2NC(C)=O)[C@H](O)[C@H]1NC(C)=O)C(*)=O.O=C1C=CN([C@@H]2O[C@H](COP(=O)([O-])OP(=O)([O-])O[C@H]3O[C@H](CO)[C@H](O)[C@H](O)[C@H]3O)[C@@H](O)[C@H]2O)C(=O)N1>>*N[C@@H](CC(=O)N[C@@H]1O[C@H](CO)[C@@H](O[C@@H]2O[C@H](CO)[C@@H](O[C@@H]3O[C@H](CO[C@H]4O[C@H](CO)[C@@H](O)[C@H](O)[C@@H]4O[C@@H]4O[C@H](CO)[C@@H](O[C@@H]5O[C@H](CO)[C@H](O)[C@H](O)[C@H]5O)[C@H](O)[C@H]4NC(C)=O)[C@@H](O)[C@H](O[C@H]4O[C@H](CO)[C@@H](O)[C@H](O)[C@@H]4O[C@@H]4O[C@H](CO)[C@@H](O)[C@H](O)[C@H]4NC(C)=O)[C@@H]3O)[C@H](O)[C@H]2NC(C)=O)[C@H](O)[C@H]1NC(C)=O)C(*)=O.O=C1C=CN([C@@H]2O[C@H](COP(=O)([O-])OP(=O)([O-])[O-])[C@@H](O)[C@H]2O)C(=O)N1.[H+]
Status: approved, chemically balanced.

Enzymes curated in Swiss-Prot (4 proteins, 4 organisms):
- Homo sapiens (Human): B4GALT1, Beta-1,4-galactosyltransferase 1 (P15291; physiological direction left-to-right; experimental; PMID:38321209)
- Bos taurus (Bovine): B4GALT1, Beta-1,4-galactosyltransferase 1 (P08037; physiological direction left-to-right; by similarity)
- Mus musculus (Mouse): B4galt1, Beta-1,4-galactosyltransferase 1 (P15535; physiological direction left-to-right; by similarity)
- Rattus norvegicus (Rat): B4galt1, Beta-1,4-galactosyltransferase 1 (P80225; physiological direction left-to-right; by similarity)

Literature: PMID:38321209
